MNXR120216: reaction in the MetaNetX namespace

Reaction: (2R)-3-[(9S, 9aR)-9-hydroxy-2,2-dimethyl-3-oxo-1H, 2H, 3H, 9H, 9aH-imidazolidino[1,2-a] indol-9-yl]-2-(2-acetyl-4-oxo-3,4-dihydroquinazolin-3-yl) propanoate = deoxynortryptoquialanone + H2O
Mass and charge balanced.
Compounds:
- (2R)-3-[(9S, 9aR)-9-hydroxy-2,2-dimethyl-3-oxo-1H, 2H, 3H, 9H, 9aH-imidazolidino[1,2-a] indol-9-yl]-2-(2-acetyl-4-oxo-3,4-dihydroquinazolin-3-yl) propanoate (MNXM147630; metacycM:CPD-17885), C25H24N4O6, charge 0, SMILES CC(=O)C1=NC2=C(C=CC=C2)C(=O)N1[C@H](C[C@]1(O)C2=C(C=CC=C2)N2C(=O)C(C)(C)N[C@H]21)C(=O)O
- deoxynortryptoquialanone (MNXM148211; metacycM:CPD-17886), C25H22N4O5, charge 0, SMILES CC(=O)C1=NC2=C(C=CC=C2)C(=O)N1[C@@H]1C[C@]2(OC1=O)C1=C(C=CC=C1)N1C(=O)C(C)(C)N[C@H]12
- H2O (WATER; mnx:WATER), H2O, charge 0, SMILES [H]O[H]
EC numbers: 3.1.1

The same reaction in each source database:
- MetaCyc RXN-16588: (2R)-3-[(9S, 9aR)-9-hydroxy-2,2-dimethyl-3-oxo-1H, 2H, 3H, 9H, 9aH-imidazolidino[1,2-a] indol-9-yl]-2-(2-acetyl-4-oxo-3,4-dihydroquinazolin-3-yl) propanoate => deoxynortryptoquialanone + H2O
- ModelSEED rxn40544: H+ + (2R)-3-[(9S, 9aR)-9-hydroxy-2,2-dimethyl-3-oxo-1H, 2H, 3H, 9H, 9aH-imidazolidino[1,2-a] indol-9-yl]-2-(2-acetyl-4-oxo-3,4-dihydroquinazolin-3-yl) propanoate = H2O + deoxynortryptoquialanone
